MNXR178399: RXN0-278.c

Reaction: MONOMER-56 (MNXM570843) = PD00283 (MNXM588827) + D-sorbitol (MNXM736685)
Not balanced or not checked.
Compounds:
- MONOMER-56 (MNXM570843; seedM:cpd29347)
- PD00283 (MNXM588827; seedM:cpd29455)
- D-sorbitol (MNXM736685; chebi:17924), C6H14O6, charge 0, SMILES OC[C@@H](O)[C@@H](O)[C@H](O)[C@@H](O)CO

The same reaction in each source database:
- ModelSEED rxn28626 (RXN0-278.c): Sorbitol + PD00283 = MONOMER-56
